MNXR154120: Excretion of 7-beta-OH-gliclazide-glucuronide into bile

Reaction: H(+) (MNXM1) [side 1] + ADP (MNXM40333) [side 1] + 7-beta-OH-gliclazide-glucuronide (MNXM744474) [side 2] + phosphate (MNXM9) [side 1] = ATP (MNXM3) [side 1] + 7-beta-OH-gliclazide-glucuronide (MNXM744474) [side 1] + H2O (WATER) [side 1]
Mass and charge balanced. Transport between compartments.
Compounds:
- H(+) (MNXM1; mnx:PROTON), H, charge 1, SMILES [H+]
- ADP (MNXM40333; chebi:456216), C10H12N5O10P2, charge -3, SMILES NC1=NC=NC2=C1N=CN2[C@@H]1O[C@H](COP(=O)([O-])OP(=O)([O-])[O-])[C@@H](O)[C@H]1O
- 7-beta-OH-gliclazide-glucuronide (MNXM744474; biggM:7bhglzglc), C21H29N3O10S, charge 0, SMILES CC1=CC=C(S(=O)(=O)NC(=O)NN2CC3CC(OC4OC(C(=O)O)C(O)C(O)C4O)CC3C2)C=C1
- phosphate (MNXM9; chebi:43474), HO4P, charge -2, SMILES [H]OP(=O)([O-])[O-]
- ATP (MNXM3; chebi:30616), C10H12N5O13P3, charge -4, SMILES NC1=NC=NC2=C1N=CN2[C@@H]1O[C@H](COP(=O)([O-])OP(=O)([O-])OP(=O)([O-])[O-])[C@@H](O)[C@H]1O
- H2O (WATER; mnx:WATER), H2O, charge 0, SMILES [H]O[H]

The same reaction in each source database:
- BiGG 7BHGLZGLCABCt (Excretion of 7-beta-OH-gliclazide-glucuronide into bile): ADP C10H12N5O10P2 [cytosol] + H+ [cytosol] + Phosphate [cytosol] + 7-beta-OH-gliclazide-glucuronide [extracellular] = ATP C10H12N5O13P3 [cytosol] + H2O H2O [cytosol] + 7-beta-OH-gliclazide-glucuronide [cytosol]
